KIFC2 (kinesin family member C2)
Signalling relations curated in SPIKE. Organism: Homo sapiens.

- Interacts with: ABL1 [PMID 17474147]; GET4 (IP) [PMID 16169070]; NCK1 [PMID 17474147]